MNXR197053: dolichyl-P-Man:Man8GlcNAc2-PP-dolichol alpha-1,2-mannosyltransferase

Reaction: alpha-D-Man-a-(1->2)-alpha-D-Man-(1->2)-alpha-D-Man-(1->3)-[alpha-D-Man-(1->2)-alpha-D-Man-(1->3)-[alpha-D-Man-(1->6)]-alpha-D-Man-(1->6)]-beta-D-Man-(1->4)-beta-D-GlcNAc-(1->4)-alpha-D-GlcNAc-diphosphodolichol (MNXM1364593) + a dolichyl beta-D-mannosyl phosphate (MNXM733599) = alpha-D-Man-(1->2)-alpha-D-Man-(1->2)-alpha-D-Man-(1->3)-[alpha-D-Man-(1->2)-alpha-D-Man-(1->3)-[alpha-D-Man-(1->2)-alpha-D-Man-(1->6)]-alpha-D-Man-(1->6)]-beta-D-Man-(1->4)-beta-D-GlcNAc-(1->4)-alpha-D-GlcNAc-diphosphodolichol (MNXM1370958) + H(+) (MNXM1) + C80 dolichol phosphate (MNXM731232)
Mass and charge balanced.
Compounds:
- alpha-D-Man-a-(1->2)-alpha-D-Man-(1->2)-alpha-D-Man-(1->3)-[alpha-D-Man-(1->2)-alpha-D-Man-(1->3)-[alpha-D-Man-(1->6)]-alpha-D-Man-(1->6)]-beta-D-Man-(1->4)-beta-D-GlcNAc-(1->4)-alpha-D-GlcNAc-diphosphodolichol (MNXM1364593; metacycM:CPD-5167), C144H238N2O57P2, charge -2, SMILES CC(=O)N[C@H]1[C@H](O[C@H]2[C@H](O)[C@@H](NC(C)=O)[C@@H](OP(=O)([O-])OP(=O)([O-])OCCC(C)CC/C=C(/C)CC/C=C(/C)CC/C=C(/C)CC/C=C(/C)CC/C=C(/C)CC/C=C(/C)CC/C=C(/C)CC/C=C(/C)CC/C=C(/C)CC/C=C(/C)CC/C=C(/C)CC/C=C(/C)CC/C=C(\C)CC/C=C(\C)CCC=C(C)C)O[C@@H]2CO)O[C@H](CO)[C@@H](O[C@@H]2O[C@H](CO[C@H]3O[C@H](CO[C@H]4O[C@H](CO)[C@@H](O)[C@H](O)[C@@H]4O)[C@@H](O)[C@H](O[C@H]4O[C@H](CO)[C@@H](O)[C@H](O)[C@@H]4O[C@H]4O[C@H](CO)[C@@H](O)[C@H](O)[C@@H]4O)[C@@H]3O)[C@@H](O)[C@H](O[C@H]3O[C@H](CO)[C@@H](O)[C@H](O)[C@@H]3O[C@H]3O[C@H](CO)[C@@H](O)[C@H](O)[C@@H]3O[C@H]3O[C@H](CO)[C@@H](O)[C@H](O)[C@@H]3O)[C@@H]2O)[C@@H]1O
- a dolichyl beta-D-mannosyl phosphate (MNXM733599; metacycM:CPD-171), C86H142O9P, charge -1, SMILES CC(C)=CCC/C(C)=C/CC/C(C)=C/CC/C(C)=C\CC/C(C)=C\CC/C(C)=C\CC/C(C)=C\CC/C(C)=C\CC/C(C)=C\CC/C(C)=C\CC/C(C)=C\CC/C(C)=C\CC/C(C)=C\CC/C(C)=C\CC/C(C)=C\CCC(C)CCOP(=O)([O-])O[C@@H]1O[C@H](CO)[C@@H](O)[C@H](O)[C@@H]1O
- alpha-D-Man-(1->2)-alpha-D-Man-(1->2)-alpha-D-Man-(1->3)-[alpha-D-Man-(1->2)-alpha-D-Man-(1->3)-[alpha-D-Man-(1->2)-alpha-D-Man-(1->6)]-alpha-D-Man-(1->6)]-beta-D-Man-(1->4)-beta-D-GlcNAc-(1->4)-alpha-D-GlcNAc-diphosphodolichol (MNXM1370958; metacycM:CPD-5168), C150H248N2O62P2, charge -2, SMILES CC(=O)N[C@H]1[C@H](O[C@H]2[C@H](O)[C@@H](NC(C)=O)[C@@H](OP(=O)([O-])OP(=O)([O-])OCCC(C)CC/C=C(/C)CC/C=C(/C)CC/C=C(/C)CC/C=C(/C)CC/C=C(/C)CC/C=C(/C)CC/C=C(/C)CC/C=C(/C)CC/C=C(/C)CC/C=C(/C)CC/C=C(/C)CC/C=C(/C)CC/C=C(\C)CC/C=C(\C)CCC=C(C)C)O[C@@H]2CO)O[C@H](CO)[C@@H](O[C@@H]2O[C@H](CO[C@H]3O[C@H](CO[C@H]4O[C@H](CO)[C@@H](O)[C@H](O)[C@@H]4O[C@H]4O[C@H](CO)[C@@H](O)[C@H](O)[C@@H]4O)[C@@H](O)[C@H](O[C@H]4O[C@H](CO)[C@@H](O)[C@H](O)[C@@H]4O[C@H]4O[C@H](CO)[C@@H](O)[C@H](O)[C@@H]4O)[C@@H]3O)[C@@H](O)[C@H](O[C@H]3O[C@H](CO)[C@@H](O)[C@H](O)[C@@H]3O[C@H]3O[C@H](CO)[C@@H](O)[C@H](O)[C@@H]3O[C@H]3O[C@H](CO)[C@@H](O)[C@H](O)[C@@H]3O)[C@@H]2O)[C@@H]1O
- H(+) (MNXM1; mnx:PROTON), H, charge 1, SMILES [H+]
- C80 dolichol phosphate (MNXM731232; metacycM:CPD-17833), C80H131O4P, charge -2, SMILES CC(C)=CCC/C(C)=C/CC/C(C)=C/CC/C(C)=C\CC/C(C)=C\CC/C(C)=C\CC/C(C)=C\CC/C(C)=C\CC/C(C)=C\CC/C(C)=C\CC/C(C)=C\CC/C(C)=C\CC/C(C)=C\CC/C(C)=C\CC/C(C)=C\CCC(C)CCOP(=O)([O-])[O-]
EC numbers: 2.4.1.261 (dolichyl-P-Man:Man8GlcNAc2-PP-dolichol alpha-1,2-mannosyltransferase)

The same reaction in each source database:
- MetaCyc RXN-5469: a dolichyl beta-D-mannosyl phosphate + alpha-D-Man-a-(1->2)-alpha-D-Man-(1->2)-alpha-D-Man-(1->3)-[alpha-D-Man-(1->2)-alpha-D-Man-(1->3)-[alpha-D-Man-(1->6)]-alpha-D-Man-(1->6)]-beta-D-Man-(1->4)-beta-D-GlcNAc-(1->4)-alpha-D-GlcNAc-diphosphodolichol => alpha-D-Man-(1->2)-alpha-D-Man-(1->2)-alpha-D-Man-(1->3)-[alpha-D-Man-(1->2)-alpha-D-Man-(1->3)-[alpha-D-Man-(1->2)-alpha-D-Man-(1->6)]-alpha-D-Man-(1->6)]-beta-D-Man-(1->4)-beta-D-GlcNAc-(1->4)-alpha-D-GlcNAc-diphosphodolichol + a dolichyl phosphate + H+
